Text mining of the figure suggests these Homo sapiens genes: IL6, VEGFC, VEGFD, TGFB3, IL11, VEGFB, PGF, PTHLH, TGFB2, VEGFA, TGFB1

Caption: Transforming growth factor-β (TGFβ) has biphasic actions during tumorig enesis, suppressing tumorigenesis at early stages but promoting tumour progression later on, which is the underlying paradigm for the action of TGFβ during disease progression in general and thus complicates the development of therapies targeting TGFβ signalling. The light grey arrows indicate a positive feedforward loop resulting in higher levels of TGFβ, which is a feature of non-neoplastic as well as neoplastic diseases. The current goal in cancer therapy is to downmodulate excessive levels of TGFβ ligands and to target the tumour-progressing versus the tumour-suppressing arm of TGFβ action; the latter goal will almost certainly require more-specific second-generation drugs. CTGF, connective tissue growth factor; EMT, epithelial-mesenchymal transition; IL, interleukin; PTHRP, parathyroid hormone-related protein; TAMs, tumour-associated macrophages; TANs, tumour-associated neutrophils; VEGF, vascular endothelial growth factor.
Paper: Targeting the TGFβ signalling pathway in disease. Rosemary J. Akhurst, et al. Nat Rev Drug Discov. ;11(10):790-811. PMC3520610, F3
Pathway figure: Targeting the TGFB signalling pathway in disease
